Curated chemical-gene interactions, Comparative Toxicogenomics Database
Organism: Hemicentrotus pulcherrimus

The compound results in decreased phosphorylation of protein:
- MYL9 (PMID 17968985)

Compound: ML 7 (MeSH C070571)
